Trim67: innate immunity interactions
Curated in InnateDB. Organism: Mus musculus.

- Complex of 3 interactors (physical association). anti bait coimmunoprecipitation, neuroblastoma cell line, PMID 22337885
- D3Bwg0562e interacts with Trim67 (physical association). anti tag coimmunoprecipitation, epithelial cell, embryonic kidney cell line, PMID 22337885; affinity chromatography technology, PMID 22337885
- Prg2 interacts with Trim67 (physical association). two hybrid, PMID 22337885; anti tag coimmunoprecipitation, epithelial cell, embryonic kidney cell line, PMID 22337885
- Prkcsh interacts with Trim67 (physical association). anti tag coimmunoprecipitation, epithelial cell, embryonic kidney cell line, PMID 22337885; affinity chromatography technology, PMID 22337885